FSTL1
Type: protein
Organism: Homo sapiens
Identifier: Q12841
Protein name: Follistatin-related protein 1

Targets:
- FSTL1 up-regulates the activity of AKT (protein family) (indirect). PMID 18718903
- FSTL1 up-regulates the activity of DIP2A by binding. PMID 20054002